Organism: Clostridiaceae
Source: RegPrecise 3
Regulator type: RNA regulatory element
Genomes: Clostridium beijerincki NCIMB 8052 (12 genes); Clostridium perfringens ATCC 13124 (12 genes); Clostridium tetani E88 (10 genes); Clostridium acetobutylicum ATCC 824 (14 genes); Clostridium difficile 630 (12 genes); Clostridium sp. OhILAs (6 genes); Clostridium phytofermentans ISDg (1 genes); Clostridium novyi NT (5 genes); Clostridium cellulolyticum H10 (5 genes); Clostridium scindens ATCC 35704 (7 genes); Clostridium sp. SS2/1 (2 genes); Clostridium bolteae ATCC BAA-613 (8 genes); Clostridium botulinum A str. ATCC 3502 (9 genes); Clostridium leptum DSM 753 (5 genes); Clostridium kluyveri DSM 555 (11 genes); Clostridium bartlettii DSM 16795 (6 genes); Clostridium butyricum 5521 (9 genes); Clostridium nexile DSM 1787 (11 genes); Clostridium hiranonis DSM 13275 (9 genes); Clostridium sp. L2-50 (1 genes)

Regulated gene orthologs, most conserved first:
- thiC (Thiamine biosynthesis protein ThiC): 17 of 20 genomes (Cbei_4489, CPF_0670, CTC00828, CAC3014, CD1702, Clos_0766, NT01CX_0092, Ccel_1991, CLOSCI_03456, CLOSS21_02770, CBO2911, CKL_1776, CLOBAR_02453, CBY_1701, CLONEX_00820, CLOHIR_00425, CLOL250_01568)
- thiD (Phosphomethylpyrimidine kinase (EC 2.7.4.7)): 16 of 20 genomes (Cbei_4490, CPF_1545, CTC01753, CAC3095, CD1599, Clos_2695, NT01CX_0246, Ccel_1992, CLOSS21_01710, CLOBOL_02869, CBO0451, CKL_2919, CLOBAR_02041, CBY_1700, CLONEX_00626, CLOHIR_00636)
- thiM (Hydroxyethylthiazole kinase (EC 2.7.1.50)): 15 of 20 genomes (Cbei_4488, CPF_1544, CTC01752, CAC3096, CD1600, Clos_2694, NT01CX_0247, Ccel_1990, CLOBOL_04494, CBO0450, CKL_2918, CLOBAR_02040, CBY_1702, CLONEX_00817, CLOHIR_00634)
- thiE (Thiamin-phosphate pyrophosphorylase (EC 2.5.1.3)): 15 of 20 genomes (Cbei_4487, CPF_1543, CTC01751, CD1706, Clos_2693, NT01CX_0248, Ccel_1989, CLOSCI_02954, CLOBOL_04493, CBO0449, CKL_1635, CLOBAR_02037, CBY_1703, CLONEX_00627, CLOHIR_00635)
- thiT (Substrate-specific component ThiT of thiamin ECF transporter): 14 of 20 genomes (Cbei_0066, CPF_1622, CTC00254, CAC2928, Clos_0240, null, NT01CX_1441, Ccel_2120, CLOSCI_02958, CBO0556, CKL_2038, CLOBAR_02038, CBY_0451, CLONEX_00550)
- thiW (Substrate-specific component ThiW of predicted thiazole ECF transporter): 7 of 20 genomes (Cbei_4491, CTC01754, Clos_0767, CLOBOL_04495, CBO2254, CBY_1699, CLONEX_00816)
- thiF (Sulfur carrier protein adenylyltransferase ThiF): 7 of 20 genomes (Cbei_0647, CPF_1855, CTC01750, CD1703, CLOSCI_02951, CKL_1638, CLOHIR_00427)
- thiX (Thiamin ABC transporter, transmembrane component): 7 of 20 genomes (Cbei_2090, CAC1399, CD1980, CLOBOL_05156, CLOLEP_01000, CBY_0915, CLONEX_00343)
- thiG (Thiazole biosynthesis protein ThiG): 7 of 20 genomes (CPF_1854, CTC01749, CAC2922, CD1704, CLOSCI_02952, CKL_1637, CLOHIR_00428)
- thiH (Thiazole biosynthesis protein ThiH): 7 of 20 genomes (CPF_1853, CTC01748, CAC2921, CD1705, CLOSCI_02953, CKL_1636, CLOHIR_00429)
- thiZ (Thiamin ABC transporter, ATPase component): 6 of 20 genomes (Cbei_2089, CAC1401, CD1978, CLOBOL_05158, CLOLEP_01002, CBY_0916)
- thiS (thiamine biosynthesis protein ThiS): 6 of 20 genomes (CPF_1856, CAC2924, CD1702A, CLOSCI_02950, CKL_1639, CLOHIR_00426)
- tenA (Thiaminase II (EC 3.5.99.2)): 5 of 20 genomes (Cbei_2088, CPF_2870, CLOBAR_02039, CBY_0917, CLONEX_00625)
- thiY (Thiamin ABC transporter, substrate-binding component): 5 of 20 genomes (Cbei_2091, CAC1400, CD1979, CLOBOL_05157, CLOLEP_01001)
- COG0011 (Cytoplasmic thiamin-binding component of thiamin ABC transporter, COG0011 family): 5 of 20 genomes (CAC1398, CLOBOL_05155, CBO2910, CLOLEP_00999, CLONEX_00344)
- COG0084 (TatD-related deoxyribonuclease, COG0084): 1 of 20 genomes (CAC1397)
- tenI (Thiamin-phosphate pyrophosphorylase (EC 2.5.1.3)): 1 of 20 genomes (CAC2920)
- purF2 (Amidophosphoribosyltransferase (EC 2.4.2.14)): 1 of 20 genomes (CBO2913)
- ykoF (Additional substrate-binding component of thiamin-regulated ECF transporter for HydroxyMethylPyrimidine): 1 of 20 genomes (CLOLEP_00018)

Regulog: TPP - Clostridiaceae
Biological process: Thiamine biosynthesis
Effector: Thiamine pyrophosphate
Regulator family: RF00059
